Pathway: L-methionine biosynthesis via de novo pathway
Organism: Thermotoga maritima (strain ATCC 43589 / DSM 3109 / JCM 10099 / NBRC 100826 / MSB8)

Class: Amino-acid biosynthesis

Sub-pathway: O-acetyl-L-homoserine from L-homoserine
Step 1 of 1: Homoserine O-acetyltransferase, gene metAA (TM_0881), UniProt Q9WZY3, EC 2.3.1.31
  L-homoserine + acetyl-CoA = O-acetyl-L-homoserine + CoA [RHEA:13701] PMID:16708165
  Regulation: Inhibited by iodoacetamide in a pH-dependent manner.
  Location: Cytoplasm
  Function: Transfers an acetyl group from acetyl-CoA to L-homoserine, forming acetyl-L-homoserine. Utilizes a ping-pong kinetic mechanism in which the acetyl group of acetyl-CoA is initially transferred to the enzyme to form an acetyl-enzyme intermediate before subsequent transfer to homoserine to form the final product, O-acetylhomoserine. Has weak activity with succinyl-CoA as the acyl donor.
  Evidence for the pathway: curator inference (PMID:16708165)

Sub-pathway: L-homocysteine from O-acetyl-L-homoserine
Step 1 of 1: O-acetyl-L-homoserine sulfhydrylase, gene TM_0882, UniProt Q9WZY4, EC 2.5.1.-
  O-acetyl-L-homoserine + hydrogen sulfide => L-homocysteine + acetate [RHEA:27822] PMID:28640457
  Cofactors: pyridoxal 5'-phosphate
  Function: Catalyzes the production of homocysteine from O-acetylhomoserine (OAH) and hydrogen sulfide (H2S), a step in the methionine biosynthesis pathway. Is not able to form cystathionine from O-acetylhomoserine and L-cysteine.
  Evidence for the pathway: curator inference (PMID:28640457)

Sub-pathway: L-methionine from L-homocysteine (MetE route)
Step 1 of 1: 5-methyltetrahydropteroyltriglutamate--homocysteine methyltransferase, gene metE (TM_1286), UniProt Q9X112, EC 2.1.1.14
  5-methyltetrahydropteroyltri-L-glutamate + L-homocysteine = tetrahydropteroyltri-L-glutamate + L-methionine [RHEA:21196]
  Cofactors: Zn(2+)
  Evidence for the pathway: by sequence model
